hsa-miR-99b-3p
Homo sapiens, DIANA-TarBase

Experimentally supported targets (54):
KCNK6, PBRM1, AQR, MSH6, ENPP2, SYK, REEP5, VCL, ZCCHC14, ABLIM1, TC2N, RAB18, GCNT1, CPEB3, TPP1, PDZD2, SNX29, MON2, CYLD, SLC4A7, XRCC6, LARP4, ITSN2, FKBP4, LOXL3,
ZNF652, FGF5, ACTG1, FOCAD, PPL, H1-3, NUDT3, WDR26, GREM1, TMED4, YLPM1, TNFAIP3, SOD2, CLNS1A, NCOA2, CLTC, CLIC1, MPC2, ZNF638, NR1D1, KCTD10, SETD2, RECQL, EIF1, COXFA4L3,
POLR2B, USP1, RBMS2, RPL27A
